MNXR113811: acetyl-CoA:benzylalcohol O-acetyltransferase

Reaction: acetyl-CoA + benzyl alcohol = benzyl acetate + CoA
Mass and charge balanced.
Compounds:
- acetyl-CoA (MNXM1104266; chebi:57288), C23H34N7O17P3S, charge -4, SMILES CC(=O)SCCNC(=O)CCNC(=O)[C@H](O)C(C)(C)COP(=O)([O-])OP(=O)([O-])OC[C@H]1O[C@@H](N2C=NC3=C2N=CN=C3N)[C@H](O)[C@@H]1OP(=O)([O-])[O-]
- benzyl alcohol (MNXM562; chebi:17987), C7H8O, charge 0, SMILES OCC1=CC=CC=C1
- benzyl acetate (MNXM3217; chebi:52051), C9H10O2, charge 0, SMILES CC(=O)OCC1=CC=CC=C1
- CoA (MNXM727276; chebi:57287), C21H32N7O16P3S, charge -4, SMILES CC(C)(COP(=O)([O-])OP(=O)([O-])OC[C@H]1O[C@@H](N2C=NC3=C2N=CN=C3N)[C@H](O)[C@@H]1OP(=O)([O-])[O-])[C@@H](O)C(=O)NCCC(=O)NCCS
EC numbers: 2.3.1.224 (acetyl-CoA-benzylalcohol acetyltransferase); 2.3.1.84 (alcohol O-acetyltransferase)

The same reaction in each source database:
- KEGG R10473 (acetyl-CoA:benzylalcohol O-acetyltransferase): Acetyl-CoA + Benzyl alcohol <=> CoA + Benzyl acetate
- MetaCyc RXN-6762: benzyl alcohol + acetyl-CoA => benzyl acetate + coenzyme A
- Rhea 36147: benzyl alcohol + acetyl-CoA = benzyl acetate + CoA
- SABIO-RK 14358: Acetyl-CoA + Benzyl alcohol = Coenzyme A + Benzyl acetate
- ModelSEED rxn24202 (RXN-6762.c; acetyl-CoA:benzylalcohol O-acetyltransferase): Acetyl-CoA + Phenylcarbinol = CoA + benzylacetate
